(Left) In the “off” state, Beta-catenin binds with glycogen synthase kinase 3B (GSK3B), axin2, adenomatous colon polyposis protein (APC), and casein kinase-1 (CK- 1)
Regulatory Mechanisms of the Wnt/β-Catenin Pathway in Diabetic Cutaneous Ulcers. Han Zhang, et al. Front Pharmacol. 2018;9:1114. PMC6199358, FIGURE 1

(Left) In the “off” state, β-catenin binds with glycogen synthase kinase 3β (GSK3β), axin2, adenomatous colon polyposis protein (APC), and casein kinase-1 (CK- 1). The kinase in this complex phosphorylates-catenin, thereby targeting it to the degradation of the ubiquitin proteasome system. (Right) In the “on” state, the receptor complex consisting of Frizzled and LRP5/6 binds to Wnt, which recruits Disheveled Protein (DVL) to the plasma membrane. Subsequently, several components of the β-catenin destruction complex are recruited to the membrane, which prevents the phosphorylation of β-catenin. Therefore, this protein can now accumulate in the cytoplasm and transfer to the nucleus and bind to transcription factors, thereby, stimulating the transcription of Wnt target genes such as cyclin D1, c-myc, and Axin2.

Automatic matches of the figure's words to Homo sapiens gene names (unchecked): APC, LRP6, LRP5, CTNNB1, CCND1, AXIN2
